Insulin-dependent signal transduction pathways
Conserved Insulin Signaling in the Regulation of Oocyte Growth, Development, and Maturation. DEBABRATA DAS, et al. Mol Reprod Dev. ;84(6):444-459. PMC5477485, F1

Insulin-dependent signal transduction pathways. IR undergoes autophosphorylation and activation at the C-terminal domains upon ligand binding. Tyrosine-phosphorylated adaptor proteins recruit signaling proteins via specific protein domains. Active PI3K phosphorylates the membrane phospholipid phosphatidylinositol 4,5-bisphosphate to produce the second messenger PIP3. Phospholipid phosphatases (e.g., phosphatase and tensin homolog deleted on chromosome 10 [PTEN] and SH2 domain-containing inositolphosphatase-2) dephosphorylate and convert PIP3 to phosphatidylinositol 4,5-bisphosphate, and negatively regulate the PI3K pathway. PIP3 recruits phosphoinositide-dependent kinase-1 (PDK1) and AKT to the plasma membrane, where PIP3-bound AKT is phosphorylated at Thr308 by PDK1 and Ser473 by Rictor-mTORC2. Activated AKT phosphorylates and regulates many target proteins (yellow and orange box(es)) either positively (→) or negatively (⊣) to mediate distinct biological events, including (i) maintenance of glucose homeostasis; (ii) cellular survival and growth; (iii) inhibition of apoptosis; (iv) angiogenesis; and (v) regulation of gene transcription and protein synthesis. AKT provides a direct link between insulin signaling and nutrient sensing. The ERK signaling pathway is triggered by activation of the small GTPase protein p21 RAS. Active diphosphorylated ERK shuttles between the cytoplasm and nucleus, and regulates substrate proteins in both compartments (green and orange boxes), to mediate cell growth, survival, and differentiation. 4EBP1, eukaryotic translation initiation factor 4E-binding protein 1; Casp9, Caspase9; DAPK, death-associated protein kinase; eIF4E, eukaryotic translation initiation factor 4E; eNOS, endothelial nitric oxide synthase; GSK3, glycogen synthase kinase 3; MDM2, mouse double minute 2 homolog; p90RSK, ribosomal protein S6 kinase; RHEB, RAS homolog enriched in brain; SHC, SH2 domain-containing; SHIP2, SH2 domain-containing inositolphosphatase-2; SOS, son of sevenless.

Automatic matches of the figure's words to Homo sapiens gene names (unchecked): GRB2, FYN, PTEN, MTOR, TSC2, TSC1, RICTOR, BID, BAD, EIF4E, RHEB, SON, MDM2
